Alternate Carbon metabolism in Escherichia coli O103:H2 str. 12009
Subsystem of iECO103_1326, a genome-scale metabolic model of Escherichia coli O103:H2 str. 12009. It holds 1 reaction and 2 genes.

- 2,4-Dihydroxyhept-2-enedioate => Pyruvate + Succinic semialdehyde in the cytosol. 2,4-dihydroxyhept-2-ene-1,7-dioic acid aldolase (EC 4.1.2.52), encoded by hpaI and rhmA.

Genes: hpaI, rhmA